One subsystem of OptFlux repository model iLB1027, a genome-scale metabolic model of an organism that the file does not name: 2 reactions and 2 genes.
The model file names no subsystems; reactions are grouped by the subsystem or pathway that their identifiers have in BiGG, VMH, KEGG or MetaCyc, so a group may be only a fragment of its pathway.

- H+ + Squalene + Oxygen + NADPH -> NADP+ + H2O + (S)-Squalene-2,3-epoxide in the cytoplasm. Squalene epoxidase (NADP), encoded by G_301069.
- Acetoacetyl-CoA + H2O + Acetyl-CoA -> (S)-3-Hydroxy-3-methylglutaryl-CoA + CoA + H+ in the mitochondrion. Hydroxymethylglutaryl CoA synthase (EC 2.3.3.10), encoded by G_307351.

Subsystem: Cholesterol metabolism